Organism: Mus musculus

Ligands in cell-cell communication lists:
- Rac1 (Ras-related C3 botulinum toxin substrate 1): listed by Ding 2016

Receptor: Ptk2
Protein name: Focal adhesion kinase 1